Calcineurin reverses negative feedback on B-Raf to permit ERK1/2 activation by nutrients in pancreatic B cells
Signal control through Raf: in sickness and in health. Jihan K Osborne, et al. Cell Res. 2012 Jan;22(1):14-22. PMC3351917, F2

Calcineurin reverses negative feedback on B-Raf to permit ERK1/2 activation by nutrients in pancreatic β cells. Once activated, ERK1/2 can phosphorylate multiple upstream components in the pathway. In β cells, in response to nutrients ERK1/2 phosphorylate B-Raf preventing its continued stimulation of MEK1/2. B-Raf is required for the activation of ERK1/2 by nutrients. The calcium-dependent phosphatase calcineurin can dephosphorylate a key inhibitory site on B-Raf, allowing continued ERK1/2 activation.

Possible Homo sapiens genes, matched automatically to the figure's text: KRAS, PPP3CB, PPP3CA, MAPK3, PPP3R1, PPP3CC, HRAS, MAP2K2, BRAF, MAP2K1, NRAS, MAPK1, PPP3R2
